Pathway figure: Interleukin-1 alpha modulates neutrophil recruitment in chronic inflammation induced by hydrocarbon oil
Paper: Interleukin-1 alpha modulates neutrophil recruitment in chronic inflammation induced by hydrocarbon oil. Pui Y. Lee, et al. J Immunol. ;186(3):1747-1754. PMC3607541, F6
Candidate Homo sapiens genes, from OCR of the figure and alias matching: TLR7, MYD88, IRF7, CCL2, CXCL5, CCL7, CXCR2, CCR2

Caption: Neutrophil pathway (left side): TMPD treatment results in the release of IL-1α, likely from necrotic cells. In target cells such as mesothelial cells or peritoneal exudate cells, IL-1α stimulates the IL-1R complex, which initiates a signaling cascade that requires MyD88 and IRAKs, culminating in the activation of NFκB and production of the neutrophil chemoattractant CXCL5. Neutrophils migrate to CXCL5 via a CXCR2-dependent mechanism. Monocyte pathway (right side): TMPD treatment results in the activation of TLR-7, which elicits the production of IFN-I through a MyD88-and IRAK-4-dependent pathway. IFN-I binds to IFNAR and subsequent signaling events result in the production of IFN-stimulated chemokines including CCL2, CCL7 and CCL2. These chemokines mediate the migration of Ly6Chi monocytes through their interaction with CCR2.
